SynGO synapse annotation of Sptbn2
Organism: Mus musculus
Type: Gene Ontology causal activity model
Rationale: Figure3C shows immuno-gold localisation of betaIII spectrin, the gold particles accumulate at the spine neck and dendrite. Gold particles are never observed in proximity of the PSD, their average distance to the postsynaptic membrane is 416±260 nm (p6448).. Experimental description: Figure legend: "C, Immunogold EM of III spectrin staining in thin sections of mouse brain. "

Annotated activities:
1. activity of Sptbn2 [PMID 28576936]
   occurs in: postsynaptic spectrin-associated cytoskeleton (part of cerebellum) [PMID 28576936]

2. activity of Sptbn2 [PMID 28576936]
   occurs in: postsynaptic spectrin-associated cytoskeleton (part of hippocampal formation) [PMID 28576936]

Gene products: Sptbn2